Methylmalonate Semialdehyde Dehydrogenase Deficiency (SMP0000384, PW000068)

Organism: Homo sapiens
Category: Metabolite Pathway / Disease

Summary
Methylmalonate Semialdehyde Dehydrogenase Deficiency (MMSDH Deficiency; Aldehyde Dehydrogenase 6 Family, Member A1; ALDH6A1 Deficiency)is caused by a defect in methylmalonate semialdehyde dehydrogenase, which catalyzes the irreversible oxidative decarboxylation of malonate and methylmalonate semialdehydes to acetyl- and propionyl-CoA, respectively. A defect in methylmalonate semialdehyde dehydrogenase causes accumulation of 3-Aminoisobutyric acid, 3-Hydroxyisobutyric acid, 3-hydroxypropionic acid, beta-Alanine, lactate, and methylmalonic acid in urine. Symptoms inclue failure to thrive, large liver, mental and motor retardation and vomiting.

Proteins
3-hydroxyisobutyrate dehydrogenase, mitochondrial (HIBADH, P31937); Enoyl-CoA hydratase, mitochondrial (ECHS1, P30084); Isovaleryl-CoA dehydrogenase, mitochondrial (IVD, P26440); Medium-chain specific acyl-CoA dehydrogenase, mitochondrial (ACADM, P11310); Short-chain specific acyl-CoA dehydrogenase, mitochondrial (ACADS, P16219); Aldehyde oxidase (AOX1, Q06278); 3-hydroxyacyl-CoA dehydrogenase type-2 (HSD17B10, Q99714); Short/branched chain specific acyl-CoA dehydrogenase, mitochondrial (ACADSB, P45954); Methylmalonate-semialdehyde dehydrogenase [acylating], mitochondrial (ALDH6A1, Q02252); Dihydrolipoyl dehydrogenase, mitochondrial (DLD, P09622); Aldehyde dehydrogenase, mitochondrial (ALDH2, P05091); Hydroxymethylglutaryl-CoA lyase, mitochondrial (HMGCL, P35914); Branched-chain-amino-acid aminotransferase, cytosolic (BCAT1, P54687); 2-oxoisovalerate dehydrogenase subunit alpha, mitochondrial (BCKDHA, P12694); 2-oxoisovalerate dehydrogenase subunit beta, mitochondrial (BCKDHB, P21953); 3-ketoacyl-CoA thiolase, mitochondrial (ACAA2, P42765); Hydroxymethylglutaryl-CoA synthase, mitochondrial (HMGCS2, P54868); Acetyl-CoA acetyltransferase, mitochondrial (ACAT1, P24752); Methylcrotonoyl-CoA carboxylase subunit alpha, mitochondrial (MCCC1, Q96RQ3); Methylcrotonoyl-CoA carboxylase beta chain, mitochondrial (MCCC2, Q9HCC0); 4-aminobutyrate aminotransferase, mitochondrial (ABAT, P80404); Propionyl-CoA carboxylase alpha chain, mitochondrial (PCCA, P05165); Propionyl-CoA carboxylase beta chain, mitochondrial (PCCB, P05166); Succinyl-CoA:3-ketoacid coenzyme A transferase 1, mitochondrial (OXCT1, P55809); 3-hydroxyisobutyryl-CoA hydrolase, mitochondrial (HIBCH, Q6NVY1); Isobutyryl-CoA dehydrogenase, mitochondrial (ACAD8, Q9UKU7); Methylglutaconyl-CoA hydratase, mitochondrial (AUH, Q13825); Lipoamide acyltransferase component of branched-chain alpha-keto acid dehydrogenase complex, mitochondrial (DBT, P11182)

Metabolites
(S)-3-Hydroxyisobutyric acid; (S)-3-Hydroxyisobutyryl-CoA; (S)-Methylmalonic acid semialdehyde; (S)-beta-Aminoisobutyric acid; 2-Methyl-1-hydroxypropyl-ThPP; 2-Methyl-3-hydroxybutyryl-CoA; 2-Methylacetoacetyl-CoA; 2-Methylbutyryl-CoA; 3-Hydroxy-3-methylglutaryl-CoA; 3-Hydroxyisovaleryl-CoA; 3-Methyl-1-hydroxybutyl-ThPP; 3-Methyl-2-oxovaleric acid; 3-Methylcrotonyl-CoA; 3-Methylglutaconyl-CoA; Acetoacetic acid; Acetoacetyl-CoA; Acetyl-CoA; Adenosine diphosphate; Adenosine triphosphate; Carbon dioxide; Coenzyme A; Dihydrolipoamide; Hydrogen Ion; Hydrogen carbonate; Hydrogen peroxide; Isobutyryl-CoA; Isovaleryl-CoA; Ketoleucine; L-Glutamic acid; L-Isoleucine; L-Leucine; L-Valine; Lipoamide; Methacrylyl-CoA; Methylmalonic acid; NAD; NADH; Oxoglutaric acid; Oxygen; Phosphate; Propionyl-CoA; R-Methylmalonyl-CoA; Reduced electron-transfer flavoprotein; S-(2-Methylbutanoyl)-dihydrolipoamide; S-(2-Methylpropionyl)-dihydrolipoamide-E; S-(3-Methylbutanoyl)-dihydrolipoamide-E; S-Methylmalonyl-CoA; Succinic acid; Succinyl-CoA; Thiamine pyrophosphate; Tiglyl-CoA; Water; electron-transfer flavoprotein; α-Ketoisovaleric acid

Steps
1. Oxoglutaric acid + L-Leucine => Ketoleucine + L-Glutamic acid; catalysed by Branched-chain-amino-acid aminotransferase, cytosolic (BCAT1); EC 2.6.1.42; in Cytosol
2. 3-Hydroxyisovaleryl-CoA => Water + 3-Methylcrotonyl-CoA; catalysed by Enoyl-CoA hydratase, mitochondrial (ECHS1); EC 4.2.1.17; in Mitochondrion
3. Oxoglutaric acid + L-Valine => α-Ketoisovaleric acid + L-Glutamic acid; catalysed by Branched-chain-amino-acid aminotransferase, cytosolic (BCAT1); EC 2.6.1.42; in Cytosol
4. Oxoglutaric acid + L-Isoleucine => 3-Methyl-2-oxovaleric acid + L-Glutamic acid; catalysed by Branched-chain-amino-acid aminotransferase, cytosolic (BCAT1); EC 2.6.1.42; in Cytosol
5. Oxoglutaric acid + (S)-beta-Aminoisobutyric acid <=> L-Glutamic acid + (S)-Methylmalonic acid semialdehyde; catalysed by 4-aminobutyrate aminotransferase, mitochondrial (ABAT); in Mitochondrion
6. NAD + Water + (S)-Methylmalonic acid semialdehyde + Coenzyme A => Propionyl-CoA + Hydrogen carbonate + NADH; catalysed by Methylmalonate-semialdehyde dehydrogenase [acylating], mitochondrial (ALDH6A1); in Mitochondrion
7. Adenosine triphosphate + 3-Methylcrotonyl-CoA + Hydrogen carbonate => 3-Methylglutaconyl-CoA + Adenosine diphosphate; catalysed by Methylcrotonoyl-CoA carboxylase beta chain, mitochondrial (MCCC2), Methylcrotonoyl-CoA carboxylase subunit alpha, mitochondrial (MCCC1); EC 6.4.1.4; in Cytosol
8. Water + 3-Methylglutaconyl-CoA => 3-Hydroxy-3-methylglutaryl-CoA; catalysed by Methylglutaconyl-CoA hydratase, mitochondrial (AUH); EC 4.2.1.18; in Mitochondrion
9. 3-Hydroxy-3-methylglutaryl-CoA => Acetyl-CoA; catalysed by Hydroxymethylglutaryl-CoA lyase, mitochondrial (HMGCL); EC 4.1.3.4; in Mitochondrion
10. 2 Acetyl-CoA => Acetoacetyl-CoA + Coenzyme A; catalysed by Acetyl-CoA acetyltransferase, mitochondrial (ACAT1); EC 2.3.1.9; in Mitochondrion
11. Acetoacetyl-CoA + Water + Acetyl-CoA => Coenzyme A + 3-Hydroxy-3-methylglutaryl-CoA; catalysed by Hydroxymethylglutaryl-CoA synthase, mitochondrial (HMGCS2); EC 2.3.3.10; in Mitochondrion
12. 3-Hydroxy-3-methylglutaryl-CoA => Acetoacetic acid; catalysed by Hydroxymethylglutaryl-CoA lyase, mitochondrial (HMGCL); EC 4.1.3.4; in Mitochondrial Matrix
13. Adenosine triphosphate + Propionyl-CoA + Hydrogen carbonate => S-Methylmalonyl-CoA + Adenosine diphosphate + Phosphate; catalysed by Propionyl-CoA carboxylase beta chain, mitochondrial (PCCB), Propionyl-CoA carboxylase alpha chain, mitochondrial (PCCA); EC 6.4.1.3; in Mitochondrion
14. S-Methylmalonyl-CoA => R-Methylmalonyl-CoA; in Mitochondrion
15. R-Methylmalonyl-CoA => Succinyl-CoA; in Mitochondrion
16. Succinyl-CoA + Acetoacetic acid => Acetoacetyl-CoA + Succinic acid; catalysed by Succinyl-CoA:3-ketoacid coenzyme A transferase 1, mitochondrial (OXCT1); EC 2.8.3.5; in Mitochondrion
17. Water + (S)-Methylmalonic acid semialdehyde + Oxygen => Methylmalonic acid + Hydrogen peroxide; catalysed by Aldehyde oxidase (AOX1); in Mitochondrion
18. Methylmalonic acid => R-Methylmalonyl-CoA; in Mitochondrion
19. NAD + Water + (S)-Methylmalonic acid semialdehyde => Methylmalonic acid + NADH; catalysed by Aldehyde dehydrogenase, mitochondrial (ALDH2); EC 1.2.1.3; in Mitochondrion
20. 3-Methyl-2-oxovaleric acid + Thiamine pyrophosphate => Carbon dioxide + 2-Methyl-1-hydroxypropyl-ThPP; catalysed by 2-oxoisovalerate dehydrogenase (BCKDHB, BCKDHA); EC 1.2.4.4; in Mitochondrion
21. 2-Methyl-1-hydroxypropyl-ThPP => S-(2-Methylpropionyl)-dihydrolipoamide-E; in Mitochondrial Matrix
22. Coenzyme A + S-(2-Methylpropionyl)-dihydrolipoamide-E => Isobutyryl-CoA + Dihydrolipoamide; catalysed by Lipoamide acyltransferase component of branched-chain alpha-keto acid dehydrogenase complex, mitochondrial (DBT); EC 2.3.1.168; in Mitochondrion
23. Isobutyryl-CoA + electron-transfer flavoprotein => Reduced electron-transfer flavoprotein + Methacrylyl-CoA; catalysed by Short/branched chain specific acyl-CoA dehydrogenase, mitochondrial (ACADSB), Short-chain specific acyl-CoA dehydrogenase, mitochondrial (ACADS), Isobutyryl-CoA dehydrogenase, mitochondrial (ACAD8); EC 1.3.8.1; in Mitochondrion
24. Water + Methacrylyl-CoA => (S)-3-Hydroxyisobutyryl-CoA; catalysed by Enoyl-CoA hydratase, mitochondrial (ECHS1); EC 4.2.1.17; in Mitochondrion
25. Water + (S)-3-Hydroxyisobutyryl-CoA => Coenzyme A + (S)-3-Hydroxyisobutyric acid; catalysed by 3-hydroxyisobutyryl-CoA hydrolase, mitochondrial (HIBCH); EC 3.1.2.4; in Mitochondrion
26. NAD + (S)-3-Hydroxyisobutyric acid => (S)-Methylmalonic acid semialdehyde + Hydrogen Ion + NADH; catalysed by Enoyl-CoA hydratase, mitochondrial (ECHS1), 3-hydroxyisobutyrate dehydrogenase, mitochondrial (HIBADH); EC 1.1.1.31; in Mitochondrion
27. Isobutyryl-CoA + electron-transfer flavoprotein <=> Reduced electron-transfer flavoprotein + Methacrylyl-CoA; catalysed by Medium-chain specific acyl-CoA dehydrogenase, mitochondrial (ACADM); EC 1.3.8.7; in Mitochondrion
28. Dihydrolipoamide [Mitochondrion] + NAD [Mitochondrion] => Lipoamide [Mitochondrion] + NADH [Mitochondrial Matrix] + Hydrogen Ion [Mitochondrion]; catalysed by Dihydrolipoyl dehydrogenase E3 (DLD) in Mitochondrial Matrix; EC 1.8.1.4
29. Lipoamide => S-(2-Methylpropionyl)-dihydrolipoamide-E; catalysed by 2-oxoisovalerate dehydrogenase subunit beta, mitochondrial (BCKDHB), 2-oxoisovalerate dehydrogenase subunit alpha, mitochondrial (BCKDHA); EC 1.2.4.4; in Mitochondrial Matrix
30. Lipoamide + 2-Methyl-1-hydroxypropyl-ThPP => Thiamine pyrophosphate + S-(2-Methylbutanoyl)-dihydrolipoamide; catalysed by 2-oxoisovalerate dehydrogenase subunit beta, mitochondrial (BCKDHB), 2-oxoisovalerate dehydrogenase subunit alpha, mitochondrial (BCKDHA); EC 1.2.4.4; in Cytosol
31. Coenzyme A + S-(2-Methylbutanoyl)-dihydrolipoamide => 2-Methylbutyryl-CoA + Dihydrolipoamide; catalysed by Lipoamide acyltransferase component of branched-chain alpha-keto acid dehydrogenase complex, mitochondrial (DBT); EC 2.3.1.168; in Mitochondrion
32. 2-Methylbutyryl-CoA + electron-transfer flavoprotein => Tiglyl-CoA + Reduced electron-transfer flavoprotein; catalysed by Short/branched chain specific acyl-CoA dehydrogenase, mitochondrial (ACADSB), Short-chain specific acyl-CoA dehydrogenase, mitochondrial (ACADS); EC 1.3.8.1; in Mitochondrion
33. Water + Tiglyl-CoA => 2-Methyl-3-hydroxybutyryl-CoA; catalysed by Enoyl-CoA hydratase, mitochondrial (ECHS1); EC 4.2.1.17; in Mitochondrion
34. NAD + 2-Methyl-3-hydroxybutyryl-CoA <=> 2-Methylacetoacetyl-CoA + NADH; catalysed by 3-hydroxyacyl-CoA dehydrogenase type-2 (HSD17B10); in Mitochondrion
35. Coenzyme A + 2-Methylacetoacetyl-CoA => Propionyl-CoA + Acetyl-CoA; catalysed by 3-ketoacyl-CoA thiolase, mitochondrial (ACAA2); EC 2.3.1.16; in Mitochondrion
36. 2-Methylbutyryl-CoA + electron-transfer flavoprotein <=> Tiglyl-CoA + Reduced electron-transfer flavoprotein; catalysed by Medium-chain specific acyl-CoA dehydrogenase, mitochondrial (ACADM); EC 1.3.8.7; in Mitochondrion
37. α-Ketoisovaleric acid + Thiamine pyrophosphate => Carbon dioxide + 2-Methyl-1-hydroxypropyl-ThPP; catalysed by 2-oxoisovalerate dehydrogenase (BCKDHA, BCKDHB); EC 1.2.4.4; in Cytosol
38. Ketoleucine + Thiamine pyrophosphate => Carbon dioxide + 3-Methyl-1-hydroxybutyl-ThPP; catalysed by 2-oxoisovalerate dehydrogenase (BCKDHB, BCKDHA); EC 1.2.4.4; in Mitochondrion
39. 3-Methyl-1-hydroxybutyl-ThPP + 2-Methyl-1-hydroxypropyl-ThPP => Thiamine pyrophosphate; catalysed by 2-oxoisovalerate dehydrogenase subunit alpha, mitochondrial (BCKDHA), 2-oxoisovalerate dehydrogenase subunit beta, mitochondrial (BCKDHB); EC 1.2.4.4; in Mitochondrial Matrix
40. 3-Methyl-1-hydroxybutyl-ThPP + Lipoamide => S-(3-Methylbutanoyl)-dihydrolipoamide-E; catalysed by 2-oxoisovalerate dehydrogenase subunit alpha, mitochondrial (BCKDHA), 2-oxoisovalerate dehydrogenase subunit beta, mitochondrial (BCKDHB); EC 1.2.4.4; in Mitochondrial Matrix
41. S-(3-Methylbutanoyl)-dihydrolipoamide-E + Coenzyme A => Isovaleryl-CoA + Dihydrolipoamide; catalysed by Lipoamide acyltransferase component of branched-chain alpha-keto acid dehydrogenase complex, mitochondrial (DBT); EC 2.3.1.168; in Mitochondrion
42. electron-transfer flavoprotein + Isovaleryl-CoA => Reduced electron-transfer flavoprotein + 3-Methylcrotonyl-CoA; catalysed by Isovaleryl-CoA dehydrogenase, mitochondrial (IVD); EC 1.3.8.4; in Mitochondrion
43. electron-transfer flavoprotein + Isovaleryl-CoA <=> Reduced electron-transfer flavoprotein + 3-Methylcrotonyl-CoA; catalysed by Medium-chain specific acyl-CoA dehydrogenase, mitochondrial (ACADM); EC 1.3.8.7; in Mitochondrion

Linked pathways
Pyrimidine Metabolism (SMP0000046) via (S)-beta-Aminoisobutyric acid; Citric Acid Cycle (SMP0000057) via Acetyl-CoA, Succinyl-CoA; Propanoate Metabolism (SMP0000016) via Propionyl-CoA

References
PMID 10947204, PMID 1527093, PMID 21104317, PMID 22326532, PMID 2365818, PMID 8651316, PMID 21844576, PMID 1420356, PMID 14702039, PMID 8406489, PMID 3693355, PMID 3278312, PMID 8617516, PMID 8440722, PMID 8692959